TOM1L1
Type: protein
Organism: Homo sapiens
Identifier: O75674
Protein name: TOM1-like protein 1

Curated causal relations that act on it:
FYN (Tyrosine-protein kinase Fyn) up-regulates the activity of TOM1L1 by phosphorylation at Tyr460 (AVTTEAIyEEIDAHQ).
  Evidence (PMID 11711534; in vitro): Tyr-457, located in the presumed Src SH2 binding site, is the predominant tyrosine residue that is phosphorylated by Fyn.Fyn can phosphorylate Srcasm, and association of these molecules relies on cooperative binding between the SH2 and SH3 domains of Fyn and corresponding canonical binding sites in Srcasm. Srcasm is capable of interacting with Grb2 and the regulatory subunit of phosphoinositide 3-kinase, p85, in a phosphorylation-dependent manner. The evidence suggests that Srcasm may help promote Src family kinase signaling in cells.